Signaling during SMC phenotype switching
Smooth Muscle Cell Signal Transduction: Implications of vascular biology for vascular surgeons. Akihito Muto, et al. J Vasc Surg. ;45(6S):15-24. PMC1939976, Figure 1

Signaling during SMC phenotype switching. The left side of the figure denotes pathways involved in signaling during SMC differentiation to the contractile phenotype. IGF-I causes expression of genes associated with the contractile, differentiated phenotype through the PI3K-Akt pathway, while at the same time blocks the Ras-MAPK pathway with the IPS-I/SHP2 complex. The right side of the figure denotes pathways involved in signaling during SMC phenotype switching to the synthetic phenotype. Several growth factors stimulate SMC phenotype switching by stimulating MAPK directly as well as by cleaving the IPS-I/SHP2 complex. MAPK transposition to the nucleus inhibits transcription of genes associated with the contractile phenotype and stimulates expression of genes associated with growth. Signals from each cascade inhibit the opposite cascade. IGF-I: insulin like growth factor-I; PDGF: platelet derived growth factor; EGF: epidermal growth factor; FGF: fibroblast growth factor; PI3K: phosphoinositide 3-kinase; IRS-I: insulin receptor substrate-I; SHP2: Scr homology protein 2; MAPK: mitogen-activated protein kinase. p: phosphorylation

Possible Homo sapiens genes, matched automatically to the figure's text: PIK3CA, MAPK3, MAPK13, FGF11, FGF13, FGF20, MAPK12, IGF1, MAPK14, MAPK11, MAPK1, FGF10, AKT1, FGF14, PIK3R4, PIK3R6, FGF9, PIK3R5, PIK3CB, AKT2, FGF12, PDGFC, FGF8, PDGFD, MAPK10, PDGFA, FGF21, FGF19, NRAS, AKT3, FGF16, MAPK9, PIK3CG, DYM, PDGFB, PIK3CD, KRAS, PIK3R3, FGF7, MAPK8, FGF23, FGF6, FGF22, FGF18, FGF17, EGF, FGF5, FGF1, FGF2, HRAS, FGF4, FGF3
